KNTC1: pathway-derived functional interactions
Reactome functional interaction network. Organism: Homo sapiens.

- KNTC1 is acted on by [catalysis, same complex, shared input] PLK1.
- KNTC1 is acted on by [catalysis] CCNB1, CCNB2, CDK1, ESPL1.
- KNTC1 is functionally linked, without direction, to [same complex, same reaction, shared input] CDC42, DIAPH2.
- KNTC1 is functionally linked, without direction, to [same complex, shared input] AHCTF1, AURKB, B9D2, BIRC5, BUB1, BUB1B, BUB3, CDC20, CDCA5, CDCA8, CENPA, CENPC, CENPE, CENPF, CENPH, CENPI, CENPK, CENPL, CENPM, CENPN, CENPO, CENPP, CENPQ, CENPS, CENPT, CENPU, CKAP5, CLASP1, CLASP2, CLIP1, DSN1, DYNC1H1, DYNC1I1, DYNC1I2, DYNC1LI1, DYNC1LI2, DYNLL1, DYNLL2, EML4, ERCC6L, INCENP, ITGB3BP, KIF18A, KIF2A, KIF2B, KIF2C, KNL1, MAD1L1, MAD2L1, MAPRE1, MIS12, NDC80, NDE1, NDEL1, NSL1, NUDC, NUF2, NUP107, NUP133, NUP160, NUP37, NUP43, NUP85, NUP98, PAFAH1B1, PDS5A, PDS5B, PMF1, PPP1CC, RAD21, RANBP2, RANGAP1, RCC2, RPS27, SEC13, SEH1L, SGO1, SGO2, SKA1, SKA2, SMC1A, SMC3, SPC24, SPC25, SPDL1, STAG1, STAG2, TAOK1, WAPL, XPO1, ZW10, ZWILCH, ZWINT.